Reaction: ADP-L-glycero-beta-D-manno-heptose (MNXM1108522) + ATP (MNXM3) = ADP (MNXM40333) + ADP-L-glycero-D-manno-heptose-7-phosphate (MNXM92093)
Not balanced or not checked.
Compounds:
- ADP-L-glycero-beta-D-manno-heptose (MNXM1108522; chebi:61506), C17H25N5O16P2, charge -2, SMILES NC1=C2N=CN([C@@H]3O[C@H](COP(=O)([O-])OP(=O)([O-])O[C@@H]4O[C@H]([C@@H](O)CO)[C@@H](O)[C@H](O)[C@@H]4O)[C@@H](O)[C@H]3O)C2=NC=N1
- ATP (MNXM3; chebi:30616), C10H12N5O13P3, charge -4, SMILES NC1=NC=NC2=C1N=CN2[C@@H]1O[C@H](COP(=O)([O-])OP(=O)([O-])OP(=O)([O-])[O-])[C@@H](O)[C@H]1O
- ADP (MNXM40333; chebi:456216), C10H12N5O10P2, charge -3, SMILES NC1=NC=NC2=C1N=CN2[C@@H]1O[C@H](COP(=O)([O-])OP(=O)([O-])[O-])[C@@H](O)[C@H]1O
- ADP-L-glycero-D-manno-heptose-7-phosphate (MNXM92093; biggM:adphep7p_LD)

The same reaction in each source database:
- BiGG: ADP C10H12N5O10P2 + H+ + ADP-L-glycero-D-manno-heptose-7-phosphate = ADP-L-glycero-D-manno-heptose + ATP C10H12N5O13P3
- ModelSEED: ATP + ADP-L-glycero-D-manno-heptose = ADP + H+ + ADP-L-glycero-D-manno-heptose-7-phosphate

Names: RFAC HP; RFAC_HP; RFAC-HP

Source identifiers: BiGG RFAC_HP, ModelSEED rxn10972
MetaNetX MNXR104013
